Causal activity model. Organism: Danio rerio.

1. activity of slc39a9 [mutant phenotype: PMID 32973303]
   is causally upstream of or within egg activation [mutant phenotype: PMID 32973303]

2. activity of slc39a9 [mutant phenotype: PMID 32973303]
   is causally upstream of or within zinc ion transmembrane transport [mutant phenotype: PMID 32973303]

Gene products: slc39a9

Model: zinc transport during egg activation enabled by slc39a9 Drer